starch degradation V

Source: MetaCyc pathway diagram

Processes:
1. phosphate + a maltodextrin <=> α-D-glucopyranose 1-phosphate + a maltodextrin
   catalysed by: Mal-P; α-glucan/maltodextrin phosphorylase
2. D-glucopyranose + a maltodextrin => a maltodextrin + maltose
   catalysed by: 4-α-glucanotransferase
3. α-D-glucopyranose 1-phosphate <=> D-glucopyranose 6-phosphate
   catalysed by: phosphoglucomutase-2 (inhibited by Li+); PgmA; PgcA; AlgC; PGM 1 [cytoplasm]; PgmA (inhibited by β-D-fructose 2,6-bisphosphate); StpPGM; PGM 2; phosphoglucomutase-1; PGM 2 (needs or is activated by Mg2+); Pgm (needs or is activated by Mg2+, α-glucose 1,6-bisphosphate, cys) (inhibited by p-chloromercuribenzoate, Al3+, dTDP, acetyl-CoA, Be2+, GTP, coenzyme A, Mn2+, Fe2+, Cu+, α-D-glucopyranose 1-phosphate, α-glucose 1,6-bisphosphate); phosphoglucomutase (needs or is activated by α-glucose 1,6-bisphosphate, Mg2+, cys, 1H-imidazole, his) (inhibited by vanadate); phosphoglucomutase; PgmA (needs or is activated by α-glucose 1,6-bisphosphate, Mg2+)
4. starch [extracellular region] + H2O [extracellular region] => D-glucopyranose [extracellular region] + maltose [extracellular region] + a maltodextrin [extracellular region]
   catalysed by: Apu

Identifier: PWY-6737
